Reaction: (3S)-hydroxydecanoyl-CoA (MNXM1104681) [side 1] = (3S)-hydroxydecanoyl-CoA (MNXM1104681) [side 2]
Mass and charge balanced. Transport between compartments.
Compounds:
- (3S)-hydroxydecanoyl-CoA (MNXM1104681; chebi:62616), C31H50N7O18P3S, charge -4, SMILES CCCCCCC[C@H](O)CC(=O)SCCNC(=O)CCNC(=O)[C@H](O)C(C)(C)COP(=O)([O-])OP(=O)([O-])OC[C@H]1O[C@@H](N2C=NC3=C2N=CN=C3N)[C@H](O)[C@@H]1OP(=O)([O-])[O-]

The same reaction in each source database:
- BiGG: (S)-3-Hydroxydecanoyl-CoA [cytosol] = (S)-3-Hydroxydecanoyl-CoA [mitochondrion]
- ModelSEED: (S)-Hydroxydecanoyl-CoA [inside] = (S)-Hydroxydecanoyl-CoA [outside]
- VMH: (S)-3-Hydroxydecanoyl-CoA [mitochondrion] => (S)-3-Hydroxydecanoyl-CoA [cytosol]

Names: Transport of (S)-3-Hydroxydecanoyl-CoA from mitochondria into the cytosol; R_Intracellular__S__Hydroxydecanoyl_CoA__transport_between_cytosol_and_peroxisome; R_Intracellular_S__Hydroxydecanoyl_CoA__transport; R_cxTrasport_C05264

Source identifiers: BiGG HDCACBP, ModelSEED rxn31577, VMH HDCACBP
MetaNetX MNXR188221
